Organism: Homo sapiens
Cofactors: Lipoyl-GMP
EC: 2.3.1.168

Reactions catalysed
S-(3-Methylbutanoyl)-dihydrolipoamide-E + Coenzyme A => Isovaleryl-CoA + Dihydrolipoamide
S-(2-Methylbutanoyl)-dihydrolipoamide => 2-Methylbutyryl-CoA
S-(2-Methylpropionyl)-dihydrolipoamide-E => Isobutyryl-CoA
S-(2-Methylpropionyl)-dihydrolipoamide-E + Coenzyme A => Isobutyryl-CoA + Dihydrolipoamide
S-(2-Methylbutanoyl)-dihydrolipoamide + Coenzyme A => 2-Methylbutyryl-CoA + Dihydrolipoamide

Function
The branched-chain alpha-keto dehydrogenase complex catalyzes the overall conversion of alpha-keto acids to acyl-CoA and CO(2). It contains multiple copies of three enzymatic components: branched-chain alpha-keto acid decarboxylase (E1), lipoamide acyltransferase (E2) and lipoamide dehydrogenase (E3).

Enzyme or complex: Lipoamide acyltransferase component of branched-chain alpha-keto acid dehydrogenase complex, mitochondrial (DBT, UniProt P11182)